A KEGG ortholog group

The ortholog described above: sporulation-specific protein 73
KEGG ortholog K28911
Symbol: SPO73
